1-(3,4-dihydro-6,7-dimethoxy-2(1H)-isoquinolinyl)-3,3-dimethyl-2-((4-pyridinylmethyl)amino)-1-butanone
Mus musculus, Comparative Toxicogenomics Database, MeSH C572065

1-(3,4-dihydro-6,7-dimethoxy-2(1H)-isoquinolinyl)-3,3-dimethyl-2-((4-pyridinylmethyl)amino)-1-butanone results in decreased activity of protein:
- Hcrtr2 (PMID 26799708)

Effects on cell and tissue processes:
- 1-(3,4-dihydro-6,7-dimethoxy-2(1H)-isoquinolinyl)-3,3-dimethyl-2-((4-pyridinylmethyl)amino)-1-butanone inhibits the reaction [Dronabinol results in decreased behavioral response to pain] (PMID 26799708)
- 1-(3,4-dihydro-6,7-dimethoxy-2(1H)-isoquinolinyl)-3,3-dimethyl-2-((4-pyridinylmethyl)amino)-1-butanone inhibits the reaction [Dronabinol results in increased negative regulation of behavioral fear response] (PMID 26799708)
- 1-(3,4-dihydro-6,7-dimethoxy-2(1H)-isoquinolinyl)-3,3-dimethyl-2-((4-pyridinylmethyl)amino)-1-butanone inhibits the reaction [Dronabinol results in decreased positive regulation of behavioral fear response] (PMID 26799708)
- 1-(3,4-dihydro-6,7-dimethoxy-2(1H)-isoquinolinyl)-3,3-dimethyl-2-((4-pyridinylmethyl)amino)-1-butanone inhibits the reaction [Dronabinol results in decreased temperature homeostasis], in Body Regions (PMID 26799708)
